Equation: (2R,3Z)-phycocyanobilin + 4 oxidized [2Fe-2S]-[ferredoxin] = biliverdin IXalpha + 4 reduced [2Fe-2S]-[ferredoxin] + 4 H(+)
Left side:
- (2R,3Z)-phycocyanobilin [(2R,3Z)-phycocyanobilin(2−)]: CHEBI:57437; formula C33H36N4O6, charge -2; SMILES C/C=C1C(=C\C2=N/C(=C\c3[nH]c(/C=C4\NC(=O)C(CC)=C4C)c(C)c3CCC(=O)[O-])C(CCC(=O)[O-])=C2C)\NC(=O)[C@@H]\1C
- 4 x oxidized [2Fe-2S]-[ferredoxin]: GENERIC:10000; reactive part [2Fe-2S](2+) (CHEBI:33737)
Right side:
- biliverdin IXalpha [biliverdin(2−)]: CHEBI:57991; formula C33H32N4O6, charge -2; SMILES C=CC1=C(C)/C(=C/C2=N/C(=C\c3[nH]c(/C=C4\NC(=O)C(C)=C4C=C)c(C)c3CCC(=O)[O-])C(CCC(=O)[O-])=C2C)NC1=O
- 4 x reduced [2Fe-2S]-[ferredoxin]: GENERIC:10001; reactive part [2Fe-2S](1+) (CHEBI:33738)
- 4 x H(+) [hydron]: CHEBI:15378; formula H, charge 1; SMILES [H+]
Reaction SMILES (left to right): C/C=C1C(=C\C2=N/C(=C\C3=C(CCC(=O)[O-])C(C)=C(/C=C4\NC(=O)C(CC)=C4C)N3)C(CCC(=O)[O-])=C2C)\NC(=O)[C@@H]\1C.S1[Fe+]S[Fe+]1.S1[Fe+]S[Fe+]1.S1[Fe+]S[Fe+]1.S1[Fe+]S[Fe+]1>>C=CC1=C(C)/C(=C/C2=N/C(=C\C3=C(CCC(=O)[O-])C(C)=C(/C=C4\NC(=O)C(C)=C4C=C)N3)C(CCC(=O)[O-])=C2C)NC1=O.S1[Fe]S[Fe+]1.S1[Fe]S[Fe+]1.S1[Fe]S[Fe+]1.S1[Fe]S[Fe+]1.[H+].[H+].[H+].[H+]
Status: approved, chemically balanced.

Enzymes curated in Swiss-Prot (26 proteins, 26 organisms):
- Microchaete diplosiphon (Fremyella diplosiphon): pcyA (Q0MSS1; experimental; PMID:17381552)
- Nostoc sp. (strain PCC 7120 / SAG 25.82 / UTEX 2576): pcyA (Q93TN0; experimental; PMID:17279614, PMID:16452471)
- Synechocystis sp. (strain ATCC 27184 / PCC 6803 / Kazusa): pcyA (Q55891; experimental; PMID:11283349, PMID:19887371, PMID:25872660)
- Crocosphaera subtropica (strain ATCC 51142 / BH68) (Cyanothece sp. (strain ATCC 51142)): pcyA (B1X018; by sequence model)
- Gloeobacter violaceus (strain ATCC 29082 / PCC 7421): pcyA (Q7NHE8; by sequence model)
- Gloeothece citriformis (strain PCC 7424) (Cyanothece sp. (strain PCC 7424)): pcyA (B7KJQ2; by sequence model)
- Microcystis aeruginosa (strain NIES-843 / IAM M-2473): pcyA (B0JPG5; by sequence model)
- Nostoc punctiforme (strain ATCC 29133 / PCC 73102): pcyA (Q93TM9; by sequence model)
- Parasynechococcus marenigrum (strain WH8102): pcyA (Q7U7A1; by sequence model)
- Prochlorococcus marinus (strain AS9601): pcyA (A2BQN3; by sequence model)
- Prochlorococcus marinus (strain MIT 9215): pcyA (A8G4C5; by sequence model)
- Prochlorococcus marinus (strain MIT 9301): pcyA (A3PCF5; by sequence model)
- Prochlorococcus marinus (strain MIT 9303): pcyA (A2CA92; by sequence model)
- Prochlorococcus marinus (strain MIT 9312): pcyA (Q31BD0; by sequence model)
- Prochlorococcus marinus (strain MIT 9313): pcyA (Q7V7Y8; by sequence model)
- Prochlorococcus marinus (strain MIT 9515): pcyA (A2BW83; by sequence model)
- Prochlorococcus marinus (strain SARG / CCMP1375 / SS120): pcyA (Q7VCC2; by sequence model)
- Prochlorococcus marinus subsp. pastoris (strain CCMP1986 / NIES-2087 / MED4): pcyA (Q93TL5; by sequence model)
- Rippkaea orientalis (strain PCC 8801 / RF-1) (Cyanothece sp. (strain PCC 8801)): pcyA (B7JWS2; by sequence model)
- Synechococcus elongatus (strain ATCC 33912 / PCC 7942 / FACHB-805) (Anacystis nidulans R2): pcyA (Q8KPS9; by sequence model)
- Synechococcus sp. (strain ATCC 27144 / PCC 6301 / SAUG 1402/1) (Anacystis nidulans): pcyA (Q5N5A3; by sequence model)
- Synechococcus sp. (strain CC9605): pcyA (Q3AKB1; by sequence model)
- Synechococcus sp. (strain CC9902): pcyA (Q3AXI3; by sequence model)
- Thermosynechococcus vestitus (strain NIES-2133 / IAM M-273 / BP-1): pcyA (P59288; by sequence model)
- Trichodesmium erythraeum (strain IMS101): pcyA (Q10X61; by sequence model)
- Trichormus variabilis (strain ATCC 29413 / PCC 7937) (Anabaena variabilis): pcyA (Q3M745; by sequence model)

Literature: PMID:11283349, PMID:9325294

Enzyme classification: EC 1.3.7.5, phycocyanobilin:ferredoxin oxidoreductase
Gene Ontology function: GO:0050620 phycocyanobilin:ferredoxin oxidoreductase activity
Cross-references: MetaCyc 1.3.7.5-RXN; KEGG R05817
Rhea entry RHEA:15309.
